Organism: Escherichia coli K-12 MG1655
Location: Periplasm (Potential)
General function: Involved in transporter activity
Specific function: Part of a binding-protein-dependent transport system for taurine

## Reactions
Taurine + Adenosine triphosphate + Water => Taurine + Adenosine diphosphate + Phosphate + Hydrogen ion + ADP

## Metabolites
Adenosine triphosphate; ADP; Butanesulfonate; Hydrogen ion; Isethionic acid; Phosphate; Taurine; Water

## Gene Ontology
Component: cell part; outer membrane-bounded periplasmic space; periplasmic space
Function: binding; transporter activity
Process: establishment of localization; transport

## References
PMID 9278503, PMID 16738553, PMID 8774726, PMID 8808933

Protein: Taurine-binding periplasmic protein (tauA, b0365, UniProt Q47537); also called Sulfate starvation-induced protein 1, SSI1